Curated chemical-gene interactions, Comparative Toxicogenomics Database
Organism: Cricetinae

Interactions in context:
- the compound binds to and results in decreased activity of CYP51 protein (PMID 8161528)

Compound: azalanstat (MeSH C082410)
